# NLRP1b inflammasome, allele-2 variant
Organism: Mus musculus
Complex Portal accession: CPX-4266
Also called: CASP1-NALP1 inflammasome; CASP1-NLRP1 inflammasome; NALP1 inflammasome (ASC independent); NALP1 inflammasome; NLRP1 inflammasome; NALP1b inflammasome

A pro-inflammatory thiol protease complex that is activated in response to pathogen infections and toxins such as T. gondii infection. Primarily acts in monocytes and macrophages. Activating platform for Caspase-1 (CPX-4242) through proximity-induced self-cleavage in an ATP-dependent reaction. Activated Caspase-1 cleaves interleukins 1beta (Il1b, P10749) and Il18 (P70380) releasing the mature cytokines which are involved in a variety of inflammatory processes and is also involved in pyroptosis of macrophages, a special case of cell death, associated with infection by intracellular pathogens where it cleaves Gsdmdc1 (Q9D8T2). It belongs to the family of Inflammasomes that includes NLRP3 inflammasome (CPX-4241), NLRC4 inflammasome, AIM2 inflammasome (CPX-4243) and Pyrin inflammasome (CPX-4244).

Properties: The NLRP1b inflammasome is a multimeric protein complexes that comprises nucleator (Nlrp1b) and effector (zymogen procaspase-1) subunits. Nlrp1b belongs to the family of Nod-like receptors (NLRs), which constitutes 22 members in humans and 34 in mice. Three tandem Nrlp1 paralogs exist in mice, Nrlp1a (Q2LKU9), Nrlp1b and Nrlp1c. Nlrp1c appears to be a pseudogene and Nlrp1b has five allele variants (Q2LKW6, A1Z198, Q2LKV5, Q2LKV2 and Q0GKD5). It is unclear whether allele-4 is able to promote inflammasome assembly. The FIIND (domain with function to find) region in Nlrp1b is involved in homomerization and autocatalytic cleavage in this region occurs constitutively, prior to activation signals. Once cleaved, N- and C-terminal products remain associated. Nlrp1b oligomerizes via its NACHT domain and binds procaspase-1 via CARD-CARD interactions. Human NLRP1 inflammasome (CPX-4082) exists either as PYCARD (ASC, Q9ULZ3 )-dependent complex and as PYCARD (ASC)-independent complex, displaying higher catalytic activity in presence of PYCARD (ASC). In the human NLRP1 inflammasome, NLRP1 (Q9C000) binds the pyrin domain (PYD) of the subunit Pycard (ASC) with its N-terminal PYD which is absent in mouse Nlrp1b. In turn, PYCARD (ASC) links procaspase-1 (P29466) to the complex via CARD-CARD interactions. Sufficient evidence confirming the existence of a ASC-dependent NLRP1b inflammasome in mice is not available.

Gene Ontology: pyroptosis (GO:0070269); positive regulation of inflammatory response (GO:0050729); cysteine-type endopeptidase activity (GO:0004197); NLRP1 inflammasome complex (GO:0072558); cytoplasm (GO:0005737); positive regulation of interleukin-1 beta production (GO:0032731); pattern recognition receptor signaling pathway (GO:0002221); endopeptidase activator activity (GO:0061133)

Components:
Nlrp1b (NACHT, LRR and PYD domains-containing protein 1b allele 2, UniProt A1Z198)
Casp1 (Caspase-1, UniProt P29452)

EC: 3.4.22.36
Evidence: biological system reconstruction evidence based on inference from background scientific knowledge used in manual assertion (ECO:0005547)
References: PMID 28263976, PMID 29196474, PMID 25879281